# PGAM1 (phosphoglycerate mutase 1)

Organism: Homo sapiens
Source: OmniPath curated transcription factor targets

Targets, with the resources that list them (1):
- SETD2 (SET domain containing 2, histone lysine methyltransferase): KEGG
